Ankrah2021 - Genome scale metabolic model of Drosophila gut microbe Lactobacillus brevis (BioModels MODEL2002040005): Glutamate metabolism
Organism: Levilactobacillus brevis
5 reactions and 4 genes.

1. Glutamate racemase (GLUR), EC 5.1.1.3
   L-Glutamate <-> D-Glutamate  (cytoplasm)
   Genes: LbDm2_0712

2. 4-aminobutyrate transaminase (ABTA), EC 2.6.1.19
   4-Aminobutanoate + 2-Oxoglutarate -> L-Glutamate + Succinic semialdehyde  (cytoplasm)
   Genes: no_Lb_equivalent

3. Glutamate Decarboxylase (GLUDC), EC 4.1.1.15
   L-Glutamate + H+ -> 4-Aminobutanoate + CO2  (cytoplasm)
   Genes: LbDm2_1404

4. Succinate-semialdehyde dehydrogenase (NAD) (SSALx), EC 1.2.1.24, 1.2.1.16
   H2O + NAD+ + Succinic semialdehyde -> 2 H+ + NADH + Succinate  (cytoplasm)
   Genes: LbDm2_1109

5. Succinate-semialdehyde dehydrogenase (NADP) (SSALy), EC 1.2.1.16
   H2O + NADP+ + Succinic semialdehyde -> 2 H+ + NADPH + Succinate  (cytoplasm)
   Genes: LbDm2_1109
   Note: sad;yneI;gabD

Genes: LbDm2_0712, no_Lb_equivalent, LbDm2_1109, LbDm2_1404